Kinetic measurements of one enzymatic reaction
Arabidopsis thaliana: malate dehydrogenase (oxaloacetate-decarboxylating) (NADP+) (EC 1.1.1.40), NADP-ME1 (O82191). Source: Arabidopsis thaliana NADP-malic enzyme isoforms: high degree of identity but clearly distinct properties (PMID 18288573).
  forward direction; recombinant; pH 7.5, 30 °C; concentration(L-Malate) 0 to 0.03 M, kcat 1.2 ± 0.05 s^-1, concentration(NAD+) 0.0025 M
Arabidopsis thaliana: malate dehydrogenase (oxaloacetate-decarboxylating) (NADP+) (EC 1.1.1.40), NADP-ME4 (Q9CA83). Source: Arabidopsis thaliana NADP-malic enzyme isoforms: high degree of identity but clearly distinct properties (PMID 18288573).
  forward direction; recombinant; pH 7.5, 30 °C; concentration(NAD+) 0.0025 M, kcat 7.8 ± 0.36 s^-1, concentration(L-Malate) 0 to 0.03 M
Arabidopsis thaliana: malate dehydrogenase (oxaloacetate-decarboxylating) (NADP+) (EC 1.1.1.40), NADP-ME2 (Q9LYG3). Source: Arabidopsis thaliana NADP-malic enzyme isoforms: high degree of identity but clearly distinct properties (PMID 18288573).
  forward direction; recombinant; pH 7.5, 30 °C; concentration(NAD+) 0.0025 M, concentration(L-Malate) 0 to 0.03 M, kcat 13.1 ± 0.6 s^-1
Arabidopsis thaliana: malate dehydrogenase (oxaloacetate-decarboxylating) (NADP+) (EC 1.1.1.40), NADP-ME3 (Q9XGZ0). Source: Arabidopsis thaliana NADP-malic enzyme isoforms: high degree of identity but clearly distinct properties (PMID 18288573).
  forward direction; recombinant; pH 7.5, 30 °C; concentration(NAD+) 0.0025 M, kcat 67.5 ± 3.2 s^-1, concentration(L-Malate) 0 to 0.03 M
Ascaris suum: malate dehydrogenase (oxaloacetate-decarboxylating) (EC 1.1.1.38), P27443. Source: A catalytic triad is responsible for acid-base chemistry in the ascaris suum NAD-malic enzyme (PMID 15736972).
  forward direction
  values for mutant Y126F, pH 5.8, 24.9 °C: Km(L-Malate) 0.01 M, kcat(L-Malate) 0.0122 s^-1
  values for mutant Y126F, pH 7.5, 24.9 °C: Km(L-Malate) 0.012 M, kcat(L-Malate) 0.0046 s^-1
Ascaris suum: malate dehydrogenase (decarboxylating) (EC 1.1.1.39). Source: Ascaris suum NAD-malic enzyme is activated by L-malate and fumarate binding to separate allosteric sites (PMID 12911313).
  forward direction; activated by Mg2+
  values for mutant R105A, pH 7.0, 25.0 °C: Km(NAD+) 7e-05 M, Km(Mg2+) 0.023 M, Km(L-Malate) 0.003 M, kcat(NAD+) 33 s^-1, kcat(Mg2+) 33 s^-1, kcat(L-Malate) 33 s^-1, kcat/Km(Mg2+) 1400 M^-1 s^-1, kcat/Km(L-Malate) 1.1e+04 M^-1 s^-1, kcat/Km(NAD+) 4.9e+05 M^-1 s^-1
Escherichia coli: malate dehydrogenase (oxaloacetate-decarboxylating) (EC 1.1.1.38).
  forward direction; rate law Michaelis-Menten; pH 7.4, 37 °C; Km(L-Malate) 0.00053 ± 0.0003 M, concentration(NAD+) 0.00012 M, concentration(L-Malate) 0 to 0.005 M
Escherichia coli: malate dehydrogenase (oxaloacetate-decarboxylating) (EC 1.1.1.38), maeA (P26616). Source: Escherichia coli malic enzymes: two isoforms with substantial differences in kinetic properties, metabolic regulation, and structure (PMID 17557829).
  forward direction; cofactor Mg2+; rate law Michaelis-Menten; recombinant; 30 °C; concentration(NAD+) 0 to 0.0005 M, Km(NAD+) 6.88e-05 ± 3.2e-06 M, kcat/Km(NAD+) 1.2e+06 M^-1 s^-1, concentration(L-Malate) 0.01 M, concentration(Mg2+) 0.01 M, kcat 82.7 ± 5.1 s^-1
  forward direction; cofactor Mg2+; rate law Michaelis-Menten; recombinant; 30 °C; concentration(NAD+) 0.0005 M, concentration(Mg2+) 0.01 M, concentration(L-Malate) 0 to 0.01 M, Km(L-Malate) 0.00066 ± 4e-05 M
  forward direction; cofactor Mg2+; rate law Michaelis-Menten; recombinant; 30 °C; concentration(Mg2+) 0 to 0.01 M, concentration(NAD+) 0.0005 M, concentration(L-Malate) 0.01 M, Km(Mg2+) 0.00203 ± 0.0001 M
  reverse direction; cofactor Mg2+; rate law Michaelis-Menten; recombinant; 30 °C; Km(Pyruvate) 0.00259 ± 0.0001 M, kcat 2.93 ± 0.15 s^-1, concentration(CO2) 0.03 M, concentration(Pyruvate) 0 to 0.03 M, concentration(Mg2+) 0.01 M, concentration(NADH) 0.0001 M
Homo sapiens: malate dehydrogenase (oxaloacetate-decarboxylating) (EC 1.1.1.38).
  forward direction; rate law Michaelis-Menten; recombinant; pH 7.4, 37 °C; concentration(Fumarate) 0.0025 M, concentration(L-Malate) 0 to 0.005 M, Km(L-Malate) 0.0016 ± 0.0006 M, concentration(NAD+) 0.00012 M
  forward direction; rate law Michaelis-Menten; recombinant; pH 7.4, 37 °C; concentration(L-Malate) 0 to 0.005 M, Km(L-Malate) 0.01 M, concentration(NAD+) 0.00012 M
  forward direction; rate law Michaelis-Menten; pH 7.2, 37 °C; concentration(L-Malate) 0 to 0.02 M, concentration(Mn2+) 0.001 M, concentration(NAD+) 0.0025 M, Km(L-Malate) 0.00282 ± 0.00012 M
  forward direction; rate law Michaelis-Menten; pH 7.2, 37 °C; concentration(L-Malate) 0 to 0.02 M, Km(L-Malate) 0.00118 ± 0.0001 M, concentration(Mn2+) 0.001 M, concentration(NAD+) 0.0025 M
  forward direction; rate law Michaelis-Menten; pH 7.2, 37 °C; concentration(L-Malate) 0.02 M, concentration(Mn2+) 0.001 M, Km(NAD+) 0.00033 ± 5e-05 M, concentration(NAD+) 0 to 0.0025 M
  forward direction; rate law Michaelis-Menten; pH 7.2, 37 °C; concentration(L-Malate) 0.02 M, concentration(Mn2+) 0.001 M, Km(NAD+) 0.00022 ± 4e-05 M
Homo sapiens: malate dehydrogenase (oxaloacetate-decarboxylating) (EC 1.1.1.38), ME2 (P23368). Source: Dual functional roles of ATP in the human mitochondrial malic enzyme (PMID 15182181).
  forward direction; inhibited by ATP; rate law Competitive inhibition; recombinant; pH 7.4, 30 °C; Ki(ATP) 0.000474 ± 3.1e-05 M, Km(L-Malate) 0.0014 ± 9e-05 M, concentration(ATP) 0 to 0.000864 M, concentration(L-Malate) 0.0003 to 0.04 M, kcat 26 ± 0.6 s^-1, concentration(Fumarate) 0.002 M, concentration(NAD+) 0.001 M
  forward direction; inhibited by ATP; rate law Competitive inhibition; recombinant; pH 7.4, 30 °C; concentration(ATP) 0 to 0.000654 M, Km(NAD+) 0.00013 ± 8e-06 M, concentration(Fumarate) 0.002 M, Ki(ATP) 8.1e-05 ± 8e-06 M, concentration(NAD+) 7e-05 to 0.01 M, kcat 26 ± 0.6 s^-1, concentration(L-Malate) 0.015 M
  forward direction; cofactor Mn2+; rate law Michaelis-Menten; recombinant; pH 7.4, 30 °C; concentration(L-Malate) 0.015 M, concentration(Mn2+) 0 to 0.002 M, concentration(Fumarate) 0.002 M, Km(Mn2+) 6.4e-06 ± 6e-07 M, kcat 26 ± 0.6 s^-1, concentration(NAD+) 0.001 M
  forward direction; inhibited by ATP
  forward direction; cofactor Mn2+
Homo sapiens: malate dehydrogenase (oxaloacetate-decarboxylating) (EC 1.1.1.38), ME2 (P23368). Source: Functional roles of ATP-binding residues in the catalytic site of human mitochondrial NAD(P)+-dependent malic enzyme (PMID 16171388).
  forward direction; cofactor Mg2+; rate law Michaelis-Menten; recombinant; pH 7.4, 30 °C; concentration(NAD+) 0.0003 M, kcat 115.5 ± 3.5 s^-1, Km(L-Malate) 0.00839 ± 0.00109 M, concentration(Mg2+) 0.01 M
  forward direction; activated by Fumarate; cofactor Mg2+; rate law Michaelis-Menten; recombinant; pH 7.4, 30 °C; concentration(NAD+) 0.0003 M, concentration(Mg2+) 0.01 M, Km(L-Malate) 0.00309 ± 0.00026 M, kcat 207.9 ± 2.1 s^-1, concentration(Fumarate) 0.003 M
  forward direction; cofactor Mg2+
  forward direction; activated by Fumarate; cofactor Mg2+
  forward direction; cofactor Mg2+; rate law Michaelis-Menten; recombinant; pH 7.4, 30 °C; concentration(L-Malate) 0.01 M, kcat 115.5 ± 3.5 s^-1, concentration(Mg2+) 0.01 M, Km(NAD+) 0.00035 ± 2e-05 M
  forward direction; activated by Fumarate; cofactor Mg2+; rate law Michaelis-Menten; recombinant; pH 7.4, 30 °C; concentration(Mg2+) 0.01 M, concentration(L-Malate) 0.01 M, concentration(Fumarate) 0.003 M, Km(NAD+) 0.00023 ± 2e-05 M, kcat 207.9 ± 2.1 s^-1
  forward direction; cofactor Mg2+; rate law Michaelis-Menten; recombinant; pH 7.4, 30 °C; concentration(NAD+) 0.0003 M, Km(Mg2+) 0.0014 ± 0.00011 M, concentration(L-Malate) 0.01 M, kcat 115.5 ± 3.5 s^-1
  forward direction; activated by Fumarate; cofactor Mg2+; rate law Michaelis-Menten; recombinant; pH 7.4, 30 °C; kcat 207.9 ± 2.1 s^-1, concentration(L-Malate) 0.01 M, Km(Mg2+) 0.00052 ± 4e-05 M, concentration(Fumarate) 0.003 M, concentration(NAD+) 0.0003 M
  forward direction; inhibited by ATP; cofactor Mg2+; rate law Competitive inhibition; recombinant; pH 7.4, 30 °C; concentration(ATP) 0 to 0.002 M, Km(NAD+) 0.00035 ± 2e-05 M, concentration(L-Malate) 0.01 M, concentration(NAD+) 4e-05 to 0.001 M, concentration(Mg2+) 0.01 M, Ki(ATP) 0.00118 ± 2e-05 M, kcat 115.5 ± 3.5 s^-1
  forward direction; activated by Fumarate; inhibited by ATP; cofactor Mg2+; rate law Competitive inhibition; recombinant; pH 7.4, 30 °C; kcat 207.9 ± 2.1 s^-1, concentration(NAD+) 4e-05 to 0.001 M, concentration(Mg2+) 0.01 M, Km(NAD+) 0.00023 ± 2e-05 M, Ki(ATP) 0.00192 ± 4e-05 M, concentration(L-Malate) 0.01 M, concentration(ATP) 0 to 0.002 M, concentration(Fumarate) 0.003 M
  forward direction; inhibited by ATP; cofactor Mg2+
  forward direction; activated by Fumarate; inhibited by ATP; cofactor Mg2+
  forward direction; inhibited by ATP; cofactor Mg2+; rate law Competitive inhibition; recombinant; pH 7.4, 30 °C; Ki(ATP) 0.00104 ± 1e-05 M, kcat 115.5 ± 3.5 s^-1, concentration(Mg2+) 0.01 M, concentration(NAD+) 0.0003 M, concentration(L-Malate) 0.0005 to 0.01 M, concentration(ATP) 0 to 0.002 M, Km(L-Malate) 0.00839 ± 0.00109 M
  forward direction; activated by Fumarate; inhibited by ATP; cofactor Mg2+; rate law Competitive inhibition; recombinant; pH 7.4, 30 °C; concentration(NAD+) 0.0003 M, kcat 207.9 ± 2.1 s^-1, Ki(ATP) 0.00147 ± 1e-05 M, Km(L-Malate) 0.00309 ± 0.00026 M, concentration(Fumarate) 0.003 M, concentration(L-Malate) 0.0005 to 0.01 M, concentration(ATP) 0 to 0.002 M, concentration(Mg2+) 0.01 M
Homo sapiens: malate dehydrogenase (oxaloacetate-decarboxylating) (EC 1.1.1.38), ME2 (P23368). Source: Determinants of the dual cofactor specificity and substrate cooperativity of the human mitochondrial NAD(P)+-dependent malic enzyme: functional roles of glutamine 362 (PMID 16757477).
  forward direction; recombinant; pH 7.4, 30 °C; concentration(L-Malate) 0.01 M, kcat 119.4 s^-1, Km(NAD+) 0.00057 ± 0.00011 M, kcat/Km(NAD+) 2.095e+05 M^-1 s^-1
  forward direction; activated by Fumarate; recombinant; pH 7.4, 30 °C; concentration(Fumarate) 0.003 M, kcat 174.4 s^-1, Km(NAD+) 0.00016 ± 4e-05 M, concentration(L-Malate) 0.01 M, kcat/Km(NAD+) 1.09e+06 M^-1 s^-1
  forward direction
  forward direction; activated by Fumarate
  forward direction; rate law Hill Cooperativity; recombinant; pH 7.4, 30 °C; Hill coefficient(L-Malate) 1.93 ± 0.1, concentration(L-Malate) 0 to 0.04 M, concentration(NAD+) 0.001 M, S_half(L-Malate) 0.01284 ± 0.00048 M
  forward direction; activated by Fumarate; rate law Hill Cooperativity; recombinant; pH 7.4, 30 °C; concentration(NAD+) 0.001 M, Hill coefficient(L-Malate) 1.04 ± 0.12, concentration(L-Malate) 0 to 0.03 M, S_half(L-Malate) 0.00326 ± 0.0005 M, concentration(Fumarate) 0.003 M
  forward direction; inhibited by ATP; rate law Competitive inhibition; recombinant; pH 7.4, 30 °C; concentration(L-Malate) 0.015 M, concentration(ATP) 0 to 0.003 M, concentration(NAD+) 0.001 M, Ki(ATP) 0.0003 ± 4e-05 M
  forward direction; inhibited by ATP
Homo sapiens: malate dehydrogenase (decarboxylating) (EC 1.1.1.39).
  forward direction; rate law Michaelis-Menten; pH 7.5, 25 °C; Km(NAD+) 0.01543 M, concentration(L-Malate) 0.005 M, Vmax 0.0001428 mol s^-1 g^-1
  forward direction; rate law Michaelis-Menten; pH 7.4, 30 °C; concentration(L-Malate) 0 to 0.02 M, concentration(NAD+) 0.001 M, Km(L-Malate) 0.00373 ± 0.00021 M, concentration(Mn2+) 0.005 M
  forward direction; rate law Michaelis-Menten; pH 7.4, 30 °C; Km(L-Malate) 0.00191 ± 0.00011 M, concentration(Mn2+) 0.005 M, concentration(NAD+) 0.001 M, concentration(L-Malate) 0 to 0.02 M, concentration(Succinate) 0.005 M
  forward direction; rate law Michaelis-Menten; pH 7.4, 30 °C; Km(NAD+) 0.00013 ± 1e-05 M, concentration(NAD+) 0 to 0.001 M, concentration(Mn2+) 0.005 M, concentration(L-Malate) 0.02 M
  forward direction; rate law Michaelis-Menten; pH 7.4, 30 °C; concentration(Mn2+) 0.005 M, Km(NAD+) 0.00013 ± 1e-05 M, concentration(L-Malate) 0.02 M, concentration(NAD+) 0 to 0.001 M, concentration(Succinate) 0.005 M
  forward direction; rate law Competitive inhibition; pH 7.4, 30 °C; concentration(Mn2+) 0.005 M, Ki(ATP) 0.0002 ± 1e-05 M
  forward direction; rate law Competitive inhibition; pH 7.4, 30 °C; concentration(Succinate) 0.005 M, Ki(ATP) 0.0002 ± 1e-05 M, concentration(Mn2+) 0.005 M
Homo sapiens: malate dehydrogenase (decarboxylating) (EC 1.1.1.39), ME2 (P23368). Source: Characterization of the functional role of allosteric site residue Asp102 in the regulatory mechanism of human mitochondrial NAD(P)+-dependent malate dehydrogenase (malic enzyme) (PMID 15989682).
  forward direction; cofactor Mg2+; rate law Michaelis-Menten; recombinant; pH 7.4, 30 °C; kcat 130.5 ± 4.21 s^-1, Km(L-Malate) 0.01295 ± 0.00246 M, concentration(Mg2+) 0.01 M, concentration(NAD+) 0.001 M, concentration(L-Malate) 0 to 0.03 M
  forward direction; activated by Fumarate; cofactor Mg2+; rate law Michaelis-Menten; recombinant; pH 7.4, 30 °C; concentration(Fumarate) 0.003 M, concentration(Mg2+) 0.01 M, concentration(L-Malate) 0 to 0.03 M, concentration(NAD+) 0.001 M, kcat 206.4 ± 5.83 s^-1, Km(L-Malate) 0.00353 ± 0.00016 M
  forward direction; cofactor Mg2+
  forward direction; activated by Fumarate; cofactor Mg2+
  forward direction; cofactor Mg2+; rate law Michaelis-Menten; recombinant; pH 7.4, 30 °C; Km(Mg2+) 0.00353 ± 0.00056 M, concentration(Mg2+) 0 to 0.02 M, concentration(L-Malate) 0.015 M, kcat 130.5 ± 4.21 s^-1, concentration(NAD+) 0.001 M
  forward direction; activated by Fumarate; cofactor Mg2+; rate law Michaelis-Menten; recombinant; pH 7.4, 30 °C; concentration(Fumarate) 0.003 M, concentration(L-Malate) 0.015 M, Km(Mg2+) 0.0009 ± 0.00353 M, concentration(Mg2+) 0 to 0.02 M, concentration(NAD+) 0.001 M, kcat 206.4 ± 5.83 s^-1
  forward direction; cofactor Mg2+; rate law Michaelis-Menten; recombinant; pH 7.4, 30 °C; concentration(NAD+) 0 to 0.003 M, concentration(Mg2+) 0.01 M, Km(NAD+) 0.00103 ± 4e-05 M, kcat 130.5 ± 4.21 s^-1, concentration(L-Malate) 0.015 M
  forward direction; activated by Fumarate; cofactor Mg2+; rate law Michaelis-Menten; recombinant; pH 7.4, 30 °C; concentration(Mg2+) 0.01 M, concentration(NAD+) 0 to 0.003 M, concentration(Fumarate) 0.003 M, concentration(L-Malate) 0.015 M, kcat 206.4 ± 5.83 s^-1, Km(NAD+) 0.00035 ± 2e-05 M
  forward direction; activated by Fumarate; cofactor Mg2+; rate law Catalytic activation; recombinant; pH 7.4, 30 °C; Km(L-Malate) 0.01295 ± 0.00246 M, concentration(L-Malate) 2.5e-05 M, concentration(Mg2+) 0.01 M, kcat 130.5 ± 4.21 s^-1, concentration(Fumarate) 0 to 0.01 M, concentration(NAD+) 0.001 M, Activation constant(Fumarate) 0.0021 M
  forward direction; activated by Fumarate; cofactor Mg2+; rate law Catalytic activation; recombinant; pH 7.4, 30 °C; Activation constant(Fumarate) 0.0011 M, concentration(NAD+) 0.001 M, kcat 130.5 ± 4.21 s^-1, Km(L-Malate) 0.01295 ± 0.00246 M, concentration(Mg2+) 0.01 M, concentration(L-Malate) 0.015 M, concentration(Fumarate) 0 to 0.01 M
  forward direction; activated by Fumarate; cofactor Mg2+; rate law Catalytic activation; recombinant; pH 7.4, 30 °C; concentration(L-Malate) 0.015 M, concentration(Mg2+) 0.0005 M, Activation constant(Fumarate) 0.0051 M, kcat 130.5 ± 4.21 s^-1, concentration(Fumarate) 0 to 0.01 M, concentration(NAD+) 0.001 M, Km(Mg2+) 0.00353 ± 0.00056 M
  forward direction; activated by Fumarate; cofactor Mg2+; rate law Catalytic activation; recombinant; pH 7.4, 30 °C; concentration(Fumarate) 0 to 0.01 M, kcat 130.5 ± 4.21 s^-1, concentration(Mg2+) 0.02 M, Km(Mg2+) 0.00353 ± 0.00056 M, Activation constant(Fumarate) 0.0012 M, concentration(L-Malate) 0.015 M, concentration(NAD+) 0.001 M
  forward direction; activated by Fumarate; cofactor Mg2+; rate law Catalytic activation; recombinant; pH 7.4, 30 °C; concentration(NAD+) 0.0001 M, Activation constant(Fumarate) 0.0022 M, concentration(L-Malate) 0.015 M, concentration(Fumarate) 0 to 0.01 M, Km(NAD+) 0.00103 ± 4e-05 M, concentration(Mg2+) 0.01 M, kcat 130.5 ± 4.21 s^-1
  forward direction; activated by Fumarate; cofactor Mg2+; rate law Catalytic activation; recombinant; pH 7.4, 30 °C; concentration(Mg2+) 0.01 M, Km(NAD+) 0.00103 ± 4e-05 M, concentration(Fumarate) 0 to 0.01 M, concentration(NAD+) 0.003 M, Activation constant(Fumarate) 0.0006 M, kcat 130.5 ± 4.21 s^-1, concentration(L-Malate) 0.015 M
  forward direction; activated by Fumarate; cofactor Mg2+; recombinant; pH 7.4, 30 °C; Km(Mg2+) 0.00069 M, concentration(NAD+) 0 to 0.003 M, Km(L-Malate) 0.00441 M, Km(NAD+) 0.00022 M, concentration(Mg2+) 0 to 0.02 M, concentration(L-Malate) 0 to 0.03 M, concentration(Fumarate) 0.01 M
Homo sapiens: malate dehydrogenase (oxaloacetate-decarboxylating) (NADP+) (EC 1.1.1.40).
  forward direction; rate law Michaelis-Menten; pH 6.4, 37 °C; Vmax 0.000365 mol s^-1 g^-1, concentration(L-Malate) 0 to 0.01 M, Km(L-Malate) 0.00096 M, concentration(unknown compound) 0.0005 mg/ml, concentration(NAD+) 0.01 M
  forward direction; rate law Michaelis-Menten; pH 6.4, 37 °C; Vmax 0.000365 mol s^-1 g^-1, concentration(unknown compound) 0.0005 mg/ml, concentration(NAD+) 0 to 0.01 M, concentration(L-Malate) 0.01 M, Km(NAD+) 0.0046 M
  forward direction; rate law Michaelis-Menten; pH 7.5, 30 °C; concentration(Mn2+) 0.005 M, concentration(L-Malate) 0.03 M, Km(NAD+) 0.0139 ± 0.00073 M
Homo sapiens: malate dehydrogenase (oxaloacetate-decarboxylating) (NADP+) (EC 1.1.1.40), ME1 (P48163). Source: Purification and properties of cytosolic and mitochondrial malic enzyme isolated  from human brain (PMID 7757881).
  forward direction; tissue brain; activated by Mn2+; rate law Michaelis-Menten; pH 6.5, 37 °C; concentration(L-Malate) 0.01 M, concentration(Mn2+) 0.001 M, concentration(NAD+) 0 to 0.01 M, Km(NAD+) 0.0045 ± 0.0015 M, Vmax 0.00063 mol s^-1 g^-1
Homo sapiens: malate dehydrogenase (oxaloacetate-decarboxylating) (NADP+) (EC 1.1.1.40), ME3 (Q16798). Source: Purification and properties of cytosolic and mitochondrial malic enzyme isolated  from human brain (PMID 7757881).
  forward direction; tissue brain; activated by Mn2+; rate law Michaelis-Menten; pH 7.4, 37 °C; concentration(Mn2+) 0.001 M, Vmax 0.000135 mol s^-1 g^-1, Km(NAD+) 0.045 ± 0.0049 M, concentration(NAD+) 0 to 0.01 M, concentration(L-Malate) 0.01 M
Lactobacillus plantarum: malate dehydrogenase (decarboxylating) (EC 1.1.1.39). Source: Purification and properties of Lactobacillus plantarum inducible malic enzyme (PMID 4355483).
  forward direction; cofactor MnCl2; pH 7.8, 23 °C; concentration(NAD+) 0.0005 M, Km(NAD+) 7.2e-05 M, concentration(MnCl2) 0.0009 M, concentration(L-Malate) 0.001 M, Km(MnCl2) 4.8e-05 M, Km(L-Malate) 0.00038 M
Lipomyces starkeyi: malate dehydrogenase (decarboxylating) (EC 1.1.1.39).
  forward direction; rate law Michaelis-Menten; recombinant; pH 7.3, 28 °C; concentration(NAD+) 0.004 to 0.01 M, kcat 11.4 s^-1, Vmax 0.0001783 mol s^-1 g^-1, Km(NAD+) 0.00034 ± 8e-05 M, concentration(unknown compound) 0.075 mg/ml, concentration(L-Malate) 0.005 M
  forward direction; rate law Michaelis-Menten; recombinant; pH 7.3, 28 °C; Km(L-Malate) 0.00085 ± 5e-05 M, concentration(NAD+) 0.003 M, concentration(unknown compound) 0.075 mg/ml, concentration(L-Malate) 0.0004 to 0.005 M, kcat 11.4 s^-1, Vmax 0.0001783 mol s^-1 g^-1
Pisum sativum: malate dehydrogenase (decarboxylating) (EC 1.1.1.39). Source: Comparison of the Kinetic Behavior toward Pyridine Nucleotides of NAD-Linked Dehydrogenases from Plant Mitochondria (PMID 16667685).
  forward direction; tissue leaf; activated by Coenzyme A; cofactor Mn2+; rate law Competitive product inhibition; pH 6.9, 25 °C; concentration(Coenzyme A) 0.0002 M, concentration(NAD+) 0.0001 to 0.001 M, Km(NAD+) 0.00041 ± 1e-05 M, concentration(Mn2+) 0.0002 M, Ki(NADH) 0.00018 ± 2e-05 M, concentration(L-Malate) 0.05 M, concentration(NADH) 0 to 0.00024 M
Solanum tuberosum: malate dehydrogenase (decarboxylating) (EC 1.1.1.39), P37221, P37225, P37221. Source: Comparison of the Kinetic Behavior toward Pyridine Nucleotides of NAD-Linked Dehydrogenases from Plant Mitochondria (PMID 16667685).
  forward direction; tissue tuber; activated by Coenzyme A; cofactor Mn2+; rate law Competitive product inhibition; pH 6.9, 25 °C; Km(NAD+) 0.00043 ± 1e-05 M, concentration(Mn2+) 0.0002 M, concentration(L-Malate) 0.05 M, Ki(NADH) 0.00019 ± 1.5e-05 M, concentration(NADH) 0 to 0.00024 M, concentration(Coenzyme A) 0.0002 M, concentration(NAD+) 0.0001 to 0.001 M
Solanum tuberosum: malate dehydrogenase (decarboxylating) (EC 1.1.1.39), P37221, P37225, P37221. Source: Purification of NAD malic enzyme from potato and investigation of some physical and kinetic properties (PMID 7294802).
  forward direction; tissue tuber; cofactor Mg2+; rate law Michaelis-Menten; pH 6.5, 25 °C; concentration(NAD+) 0.006 M, Km(L-Malate) 0.014 ± 0.0038 M, concentration(L-Malate) 0.1 M, Vmax 0.000415 ± 6e-05 mol s^-1 g^-1, concentration(Mg2+) 0.008 M
  forward direction; tissue tuber; cofactor Mg2+; rate law Michaelis-Menten; pH 6.5, 25 °C; Vmax 0.000415 ± 6e-05 mol s^-1 g^-1, concentration(NAD+) 0.006 M, concentration(L-Malate) 0.1 M, concentration(Mg2+) 0.008 M, Km(NAD+) 0.0009 ± 0.0002 M
  forward direction; tissue tuber; cofactor Mg2+; rate law Michaelis-Menten; pH 6.5, 25 °C; concentration(L-Malate) 0.1 M, concentration(NAD+) 0.006 M, concentration(Mg2+) 0.008 M, Km(Mg2+) 0.0003 ± 0.0001 M, Vmax 0.000415 ± 6e-05 mol s^-1 g^-1
  forward direction; tissue tuber; cofactor Mn2+; rate law Michaelis-Menten; pH 6.5, 25 °C; Vmax 0.0002283 ± 3.167e-05 mol s^-1 g^-1, concentration(L-Malate) 0.01 M, Km(L-Malate) 0.00076 ± 4e-05 M, concentration(NAD+) 0.006 M, concentration(Mn2+) 0.0015 M
  forward direction; tissue tuber; cofactor Mn2+; rate law Michaelis-Menten; pH 6.5, 25 °C; Vmax 0.0002283 ± 3.167e-05 mol s^-1 g^-1, concentration(L-Malate) 0.01 M, concentration(NAD+) 0.006 M, concentration(Mn2+) 0.0015 M, Km(NAD+) 0.0005 ± 0.0001 M
  forward direction; tissue tuber; cofactor Mn2+; rate law Michaelis-Menten; pH 6.5, 25 °C; concentration(L-Malate) 0.01 M, Km(Mn2+) 5e-06 ± 1e-06 M, Vmax 0.0002283 ± 3.167e-05 mol s^-1 g^-1, concentration(Mn2+) 0.0015 M, concentration(NAD+) 0.006 M
Sulfolobus solfataricus: malate dehydrogenase (oxaloacetate-decarboxylating) (NADP+) (EC 1.1.1.40). Source: Malic enzyme from archaebacterium Sulfolobus solfataricus. Purification, structure, and kinetic properties (PMID 3108257).
  forward direction; cofactor Mn2+; pH 8, 60 °C; concentration(Mn2+) 0.0001 M, concentration(NAD+) 0.0025 M, Vmax 0.0007167 mol s^-1 g^-1, kcat/Km(L-Malate) 1.08e+06 M^-1 s^-1, Km(L-Malate) 6.6e-05 M, kcat/Km(NAD+) 2.8e+05 M^-1 s^-1, concentration(unknown compound) 0.001 to 0.003 mg/ml, concentration(L-Malate) 0.001 M, Km(NAD+) 0.00025 M
Zea mays: malate dehydrogenase (decarboxylating) (EC 1.1.1.39). Source: Two Forms of NADP-dependent Malic Enzyme in Expanding Maize Leaves (PMID 24407260).
  forward direction; tissue leaf; cofactor Mn2+; rate law Hyperbolic; pH 7.45, 25 °C; concentration(Mn2+) 0.002 M, Km(L-Malate) 0.0037 M, Km(NAD+) 0.00035 M, concentration(L-Malate) 0.005 M
  forward direction; tissue leaf; cofactor Mn2+; rate law Hyperbolic; pH 7.45, 25 °C; Km(L-Malate) 0.0031 M, Km(NAD+) 0.00033 M, concentration(Mn2+) 0.002 M, concentration(L-Malate) 0.005 M
Zea mays: malate dehydrogenase (oxaloacetate-decarboxylating) (NADP+) (EC 1.1.1.40).
  forward direction; rate law Michaelis-Menten; recombinant; pH 7, 30 °C; kcat 13.5 ± 0.6 s^-1, kcat/Km(NAD+) 1700 M^-1 s^-1, Km(NAD+) 0.0081 ± 0.00037 M, concentration(L-Malate) 0.004 M, concentration(Mg2+) 0.01 M
Zea mays: malate dehydrogenase (oxaloacetate-decarboxylating) (NADP+) (EC 1.1.1.40), MOD1 (P16243). Source: Maize C4 NADP-malic enzyme. Expression in Escherichia coli and characterization of site-directed mutants at the putative nucleoside-binding sites (PMID 12562758).
  forward direction; tissue bundle sheath
  forward direction; tissue bundle sheath; recombinant; pH 7; kcat 13.5 s^-1, kcat/Km(NAD+) 1700 M^-1 s^-1, concentration(L-Malate) 0.004 M, Km(NAD+) 0.0081 M

Reaction: NAD+ + L-Malate <-> Pyruvate + NADH + H+ + CO2 (SABIO-RK)